EC 3.1.3.12: trehalose-phosphatase (BRENDA) (part 1 of 5)
BRENDA pathways: metabolism of disaccharids
KEGG pathways: Biosynthesis of secondary metabolites; Starch and sucrose metabolism
MetaCyc pathways: glycogen biosynthesis III (from alpha-maltose 1-phosphate); mycolate biosynthesis; trehalose biosynthesis I; trehalose biosynthesis II; trehalose biosynthesis III

Protein in Brugia malayi: Bm1_08695 (A8NS89) [Kushwaha 2011, Kushwaha 2013, Farelli 2014, Cross 2017a, Cross 2017b]
Reaction and mechanism in Brugia malayi: alpha,alpha-trehalose 6-phosphate + H2O = alpha,alpha-trehalose + phosphate (molecular mechanism, overview. The catalytic mechanism involves a nucleophilic attack by an aspartate in the active site targeting the phosphorus of the phosphate group, which undergoes a conformational change via a trigonal bipyramidal transition state. The release of trehalose renders an enzyme-phosphate conjugate that is hydrolyzed in a second step. It is generally believed that a water molecule is activated by a second aspartate to form a hydroxyl ion that performs a nucleophilic attack on the phosphorus, thus hydrolyzing the aspartate-phosphoester and release of the phosphate. In contrast to Asp213, the residue inferred to carry out the nucleophilic attack on the substrate, Asp215 and Asp428 of enzyme BmTPP are involved in the chemistry steps of enzymatic hydrolysis of the substrate) [Cross 2017a]; alpha,alpha-trehalose 6-phosphate + H2O = alpha,alpha-trehalose + phosphate (in the first step, trehalose-6-phosphate binds to the open form of the enzyme, and it is assumed that the occurrence of productive interactions between enzyme and substrate cause the cap domain to rotate towards the core domain (step 2), thus forming a closed substrate-bound form. Nucleophilic attack by an active site aspartate side chain in the third step leads to a covalent intermediate that is further hydrolysed into the two product molecules (step 4). Finally, the enzyme is required to remove the cap from the core domain in a conformational change (step 5). It can reasonably be assumed that the steps involving domain movements (steps 2 and 5) proceed much slower than the chemistry steps (3 and 4). These multiple processes occur in a population of enzyme molecules in a non-synchronised fashion. Additionally, it is possible that individual enzyme molecules undergo a conformational change between open and closed states in the absence of substrate molecules. Such non-synchronised conformational changes will lead to a decrease in the overall rate of the enzymatic reaction of a population of molecules) [Cross 2017b]
Natural substrates and products in Brugia malayi: trehalose 6-phosphate + H2O -> trehalose + phosphate [Kushwaha 2013, Farelli 2014]; alpha,alpha-trehalose 6-phosphate + H2O -> alpha,alpha-trehalose + phosphate [Cross 2017a, Cross 2017b]
Substrates and products in Brugia malayi: the enzyme is specific for trehalose 6-phosphate [Kushwaha 2011]; phosphomolybdate/malachite green phosphate detection method [Cross 2017b]
Metals and ions in Brugia malayi: Mg2+ (required, the enzyme is specific for Mg2+ as a cofactor and most of the other divalent cations are either slightly effective or totally ineffective in replacing Mg2+) [Kushwaha 2011]; Mg2+ (required) [Farelli 2014]
Activators (+) in Brugia malayi: no notable effects of EDTA [Cross 2017b]
Inhibitors (-) in Brugia malayi: acetate (no activity in Tris-citrate and only minimal activity in acetate buffer) [Kushwaha 2011]; citrate (no activity in Tris-citrate and only minimal activity in acetate buffer) [Kushwaha 2011]; EDTA [Kushwaha 2011]; D-glucose 6-sulfate [Farelli 2014]; trehalose [Farelli 2014]; trehalose 6-sulfate (competitive inhibitor) [Farelli 2014]; EDTA (55% inhibition of the wild-type enzyme at 10 mM, increased inhibitions of the mutant enzymes, mutant D215N is completely inhibited at 10 mM) [Cross 2017a]; fluoride [Cross 2017b]; molybdate [Cross 2017b]; no notable effects of EDTA, no product inhibition [Cross 2017b]; o-vanadate (slight inhibition) [Cross 2017b]; sulfate (slight inhibition) [Cross 2017b]
Ki in Brugia malayi: 0.082 mM for trehalose 6-sulfate (wild type enzyme, at pH 7.5 and 22°C) [Farelli 2014]; 10 mM for trehalose (Ki above 10 mM, wild type enzyme, at pH 7.5 and 22°C) [Farelli 2014]; 10 mM for D-glucose 6-sulfate (Ki above 10 mM, wild type enzyme, at pH 7.5 and 22°C) [Farelli 2014]
KM in Brugia malayi: 0.04 mM for trehalose 6-phosphate (mutant enzyme N228A, at pH 7.5 and 22°C) [Farelli 2014]; 0.046 mM for trehalose 6-phosphate (mutant enzyme D336A, at pH 7.5 and 22°C) [Farelli 2014]; 0.082 mM for trehalose 6-phosphate (mutant enzyme E386A, at pH 7.5 and 22°C) [Farelli 2014]; 0.1 mM for trehalose 6-phosphate (mutant enzyme E384A, at pH 7.5 and 22°C) [Farelli 2014]; 0.15 mM for trehalose 6-phosphate (mutant enzyme W280A, at pH 7.5 and 22°C) [Farelli 2014]; 0.15 mM for trehalose 6-phosphate (mutant enzyme Y225A, at pH 7.5 and 22°C) [Farelli 2014]; 0.2 mM for trehalose 6-phosphate (mutant enzyme Q332A, at pH 7.5 and 22°C) [Farelli 2014]; 0.2 mM for trehalose 6-phosphate (mutant enzyme T339A, at pH 7.5 and 22°C) [Farelli 2014]; 0.25 mM for trehalose 6-phosphate (mutant enzyme S329A, at pH 7.5 and 22°C) [Farelli 2014]; 0.26 mM for trehalose 6-phosphate (mutant enzyme DELTA59, at pH 7.5 and 22°C) [Farelli 2014]; 0.27 mM for trehalose 6-phosphate (mutant enzyme D378A, at pH 7.5 and 22°C) [Farelli 2014]; 0.33 mM for trehalose 6-phosphate (mutant enzyme Y221A, at pH 7.5 and 22°C) [Farelli 2014]; 0.36 mM for trehalose 6-phosphate (wild type enzyme, at pH 7.5 and 22°C) [Farelli 2014]; 0.4 mM for trehalose 6-phosphate (mutant enzyme R337A, at pH 7.5 and 22°C) [Farelli 2014]; 0.5 mM for trehalose 6-phosphate (mutant enzyme K334A, at pH 7.5 and 22°C) [Farelli 2014]; kinetics of trehalose-6-phosphate hydrolysis reveal that the enzyme displays a burst-like kinetic behaviour which is characterised by a decrease of the enzymatic rate after the pre-steady state, pre-steady state parameters, overview [Cross 2017b]
kcat in Brugia malayi: 0.06 s-1 for trehalose 6-phosphate (mutant enzyme K334A, at pH 7.5 and 22°C) [Farelli 2014]; 0.094 s-1 for trehalose 6-phosphate (mutant enzyme D336A, at pH 7.5 and 22°C) [Farelli 2014]; 0.22 s-1 for trehalose 6-phosphate (mutant enzyme Q332A, at pH 7.5 and 22°C) [Farelli 2014]; 0.28 s-1 for trehalose 6-phosphate (mutant enzyme R337A, at pH 7.5 and 22°C) [Farelli 2014]; 1 s-1 for trehalose 6-phosphate (mutant enzyme Y221A, at pH 7.5 and 22°C) [Farelli 2014]; 2-8 s-1 for trehalose 6-phosphate (mutant enzyme DELTA59, at pH 7.5 and 22°C) [Farelli 2014]; 2 s-1 for trehalose 6-phosphate (mutant enzyme E386A, at pH 7.5 and 22°C) [Farelli 2014]; 3 s-1 for trehalose 6-phosphate (mutant enzyme E384A, at pH 7.5 and 22°C) [Farelli 2014]; 4 s-1 for trehalose 6-phosphate (mutant enzyme S329A, at pH 7.5 and 22°C) [Farelli 2014]; 6 s-1 for trehalose 6-phosphate (mutant enzyme Y225A, at pH 7.5 and 22°C) [Farelli 2014]; 11 s-1 for trehalose 6-phosphate (mutant enzyme D378A, at pH 7.5 and 22°C) [Farelli 2014]; 15 s-1 for trehalose 6-phosphate (mutant enzyme T339A, at pH 7.5 and 22°C) [Farelli 2014]; 18 s-1 for trehalose 6-phosphate (mutant enzyme N228A, at pH 7.5 and 22°C) [Farelli 2014]; 19 s-1 for trehalose 6-phosphate (mutant enzyme W280A, at pH 7.5 and 22°C) [Farelli 2014]; 24 s-1 for trehalose 6-phosphate (wild type enzyme, at pH 7.5 and 22°C) [Farelli 2014]
kcat/KM in Brugia malayi: 0.11 mM-1 s-1 for trehalose 6-phosphate (mutant enzyme K334A, at pH 7.5 and 22°C) [Farelli 2014]; 0.2 mM-1 s-1 for trehalose 6-phosphate (mutant enzyme D336A, at pH 7.5 and 22°C) [Farelli 2014]; 0.55 mM-1 s-1 for trehalose 6-phosphate (mutant enzyme Q332A, at pH 7.5 and 22°C) [Farelli 2014]; 1.5 mM-1 s-1 for trehalose 6-phosphate (mutant enzyme R337A, at pH 7.5 and 22°C) [Farelli 2014]; 3 mM-1 s-1 for trehalose 6-phosphate (mutant enzyme Y221A, at pH 7.5 and 22°C) [Farelli 2014]; 15 mM-1 s-1 for trehalose 6-phosphate (mutant enzyme S329A, at pH 7.5 and 22°C) [Farelli 2014]; 28 mM-1 s-1 for trehalose 6-phosphate (mutant enzyme E386A, at pH 7.5 and 22°C) [Farelli 2014]; 30 mM-1 s-1 for trehalose 6-phosphate (mutant enzyme E384A, at pH 7.5 and 22°C) [Farelli 2014]; 36 mM-1 s-1 for trehalose 6-phosphate (mutant enzyme Y225A, at pH 7.5 and 22°C) [Farelli 2014]; 39 mM-1 s-1 for trehalose 6-phosphate (mutant enzyme D378A, at pH 7.5 and 22°C) [Farelli 2014]; 69 mM-1 s-1 for trehalose 6-phosphate (wild type enzyme, at pH 7.5 and 22°C) [Farelli 2014]; 77 mM-1 s-1 for trehalose 6-phosphate (mutant enzyme T339A, at pH 7.5 and 22°C) [Farelli 2014]; 110 mM-1 s-1 for trehalose 6-phosphate (mutant enzyme DELTA59, at pH 7.5 and 22°C) [Farelli 2014]; 120 mM-1 s-1 for trehalose 6-phosphate (mutant enzyme W280A, at pH 7.5 and 22°C) [Farelli 2014]; 450 mM-1 s-1 for trehalose 6-phosphate (mutant enzyme N228A, at pH 7.5 and 22°C) [Farelli 2014]
Function in Brugia malayi: evolution (TPP belongs to the superfamily of haloacid dehalogenase (HAD) phosphatases that share a catalytic domain with the topology of a Rossmann fold) [Cross 2017a]; in contrast to Asp213, the residue inferred to carry out the nucleophilic attack on the substrate, Asp215 and Asp428 of enzyme BmTPP are involved in the chemistry steps of enzymatic hydrolysis of the substrate, molecular mechanism, overview. BmTPP structural topology, structure comparisons [Cross 2017a]; evolution (the enzyme belongs to the haloacid dehalogenase (HAD) family of phosphatases. HAD phosphatases are magnesium-dependent and share a common mechanism that involves a nucleophilic attack by an aspartate, resulting in the formation of a phospho-aspartyl intermediate that is then hydrolysed by a water molecule in a second step, releasing phosphate and regenerating the catalytic nucleophile. The HAD enzymes can be classified into three groups based on their structural topology, thus distinguishing among enzymes from nematodes, mycobacteria, other eubacteria, and archaea) [Cross 2017b]; metabolism (trehalose-6-phosphate phosphatase (TPP) is a pivotal enzyme in the most prominent biosynthesis pathway (OtsAB)) [Cross 2017b]
Source tissue in Brugia malayi: Bm-TPP is expressed in all the lifestages of the parasite Brugia malayi. Adult worms are obtained by lavaging peritoneal cavity of jirds inoculated earlier with Brugia malayi infective larvae isolated from laboratory infected Aedes aegypti [Kushwaha 2011]
Variants in Brugia malayi: D213A (inactive) [Farelli 2014]; D215A (inactive) [Farelli 2014]; D336A (the mutant shows decreased catalytic efficiency compared to the wild type enzyme) [Farelli 2014]; D378A (the mutant shows decreased catalytic efficiency compared to the wild type enzyme) [Farelli 2014]; DELTA59 (the mutant shows increased catalytic efficiency compared to the wild type enzyme) [Farelli 2014]; E384A (the mutant shows decreased catalytic efficiency compared to the wild type enzyme) [Farelli 2014]; E386A (the mutant shows decreased catalytic efficiency compared to the wild type enzyme) [Farelli 2014]; K334A (the mutant shows decreased catalytic efficiency compared to the wild type enzyme) [Farelli 2014]; N228A (the mutant shows increased catalytic efficiency compared to the wild type enzyme) [Farelli 2014]; Q332A (the mutant shows decreased catalytic efficiency compared to the wild type enzyme) [Farelli 2014]; R337A (the mutant shows decreased catalytic efficiency compared to the wild type enzyme) [Farelli 2014]; S329A (the mutant shows decreased catalytic efficiency compared to the wild type enzyme) [Farelli 2014]; T339A (the mutant shows increased catalytic efficiency compared to the wild type enzyme) [Farelli 2014]; W280A (the mutant shows increased catalytic efficiency compared to the wild type enzyme) [Farelli 2014]; Y221A (the mutant shows decreased catalytic efficiency compared to the wild type enzyme) [Farelli 2014]; Y225A (the mutant shows decreased catalytic efficiency compared to the wild type enzyme) [Farelli 2014]; D213N (site-directed mutagenesis, the mutant shows activity similar to the wild-type enzyme) [Cross 2017a]; D215N (site-directed mutagenesis, the mutant shows about 80% reduced activity compared to the wild-type enzyme) [Cross 2017a]; D424N (site-directed mutagenesis, the mutant shows activity similar to the wild-type enzyme) [Cross 2017a]; D428N (site-directed mutagenesis, the mutant shows about 85-90% reduced activity compared to the wild-type enzyme) [Cross 2017a]
Subunits in Brugia malayi: x * 60000, recombinant His6-tagged SDS-PAGE [Kushwaha 2011]
Molecular weight in Brugia malayi: 60000 Da (x * 60000, recombinant His6-tagged SDS-PAGE) [Kushwaha 2011]
pH optimum in Brugia malayi: 7 [Kushwaha 2011]; 7.5 (assay at) [Cross 2017a, Cross 2017b]
Temperature optimum in Brugia malayi: 37 °C [Kushwaha 2011]; 22 °C (assay at room temperature) [Cross 2017a, Cross 2017b]
Temperature range in Brugia malayi: 25-60 °C (activity range) [Kushwaha 2011]
Thermal stability in Brugia malayi: 50 °C (purified recombinant His-tagged enzyme, 10 min, stable up to) [Kushwaha 2011]
Crystal structure in Brugia malayi: hanging drop vapor diffusion method, using 33% (w/v) PEG 300, 0.1 M sodium citrate pH 5.0, 13% ethylene glycol and 10 mM CoCl2 [Farelli 2014]
Cloning in Brugia malayi: DNA and amino acid sequence determination and analysis, expression of His6-tagged enzyme in Escherichia coli strain BL21(DE3) and release into the soluble fraction with a natively folded conformation [Kushwaha 2011]; expressed in Escherichia coli T7 Express cells [Farelli 2014]; cloning of wild-type and mutant tagged enzyme with an N-terminal fusion peptide (MGSSH6SSGRENLYFQGH), recombinant expression in Escherichia coli [Cross 2017a]
Purification in Brugia malayi: recombinant His6-tagged enzyme from Escherichia coli by nickel affinity chromatography [Kushwaha 2011]; HiTrap Q column chromatography [Farelli 2014]; recombinant wild-type and mutant tagged enzymes from Escherichia coli by anion exchange and nickel affinity chromatography, the N-terminal His6-fusion peptide is proteolytically removed from the target proteins using tobacco etch virus (TEV) protease [Cross 2017a]
Application in Brugia malayi: drug development (Bm-TPP bodes well as a rational drug target against lymphatic filariasis) [Kushwaha 2011]; medicine (immunization of Mastomys coucha with Brugia (B.) malayi trehalose-6-phosphate phosphatase confers considerable protection against B. malayi establishment by engendering a long-lasting effective immune response and therefore emerges as a potential vaccine candidate against lymphatic filariasis) [Kushwaha 2013]
Names used in Brugia malayi: Bm-TPP is a member of the HAD-like hydrolase super family II based on the conserved motifs required for catalytic reaction [Kushwaha 2011]; TPP [Kushwaha 2011, Cross 2017a, Cross 2017b]; trehalose-6-phosphate phosphatase [Kushwaha 2011, Kushwaha 2013, Cross 2017a, Cross 2017b]; TPPS [Kushwaha 2013]; GOB-1 [Farelli 2014]; T6PP [Farelli 2014]; trehalose 6-phosphate phosphatase [Farelli 2014]; Bm1_08695 [Cross 2017a, Cross 2017b]; Bmal-TPP [Cross 2017a, Cross 2017b]

Protein in Mycobacterium tuberculosis: gene Rv3372 [Edavana 2004]; studied in [Zhang 2007, Shi 2013]; otsB (P9WFZ5) [Kapil 2019, Shan 2016, Li 2016, Cross 2017b]
Reaction and mechanism in Mycobacterium tuberculosis: alpha,alpha-trehalose 6-phosphate + H2O = alpha,alpha-trehalose + phosphate (in the first step, trehalose-6-phosphate binds to the open form of the enzyme, and it is assumed that the occurrence of productive interactions between enzyme and substrate cause the cap domain to rotate towards the core domain (step 2), thus forming a closed substrate-bound form. Nucleophilic attack by an active site aspartate side chain in the third step leads to a covalent intermediate that is further hydrolysed into the two product molecules (step 4). Finally, the enzyme is required to remove the cap from the core domain in a conformational change (step 5). It can reasonably be assumed that the steps involving domain movements (steps 2 and 5) proceed much slower than the chemistry steps (3 and 4). These multiple processes occur in a population of enzyme molecules in a non-synchronised fashion. Additionally, it is possible that individual enzyme molecules undergo a conformational change between open and closed states in the absence of substrate molecules. Such non-synchronised conformational changes will lead to a decrease in the overall rate of the enzymatic reaction of a population of molecules) [Cross 2017b]
Natural substrates and products in Mycobacterium tuberculosis: trehalose 6-phosphate + H2O -> trehalose + phosphate [Edavana 2004, Shi 2013]; alpha,alpha-trehalose 6-phosphate + H2O -> alpha,alpha-trehalose + phosphate [Kapil 2019, Shan 2016, Li 2016, Cross 2017b]
Substrates and products in Mycobacterium tuberculosis: trehalose 6-phosphate + H2O -> trehalose + phosphate (the enzyme is absolutely specific for trehalose 6-phosphate) [Edavana 2004]; trehalose 6-phosphate + H2O -> trehalose + phosphate [Zhang 2007]; substrate binding structure analysis, overview. The substrate binding site of MtbTPP is located within a highly positively charged cavity formed by the 3 conserved motifs. In the complex structure, the sugar group of trehalose 6-phosphate is likely to localize to the opening of the cleft between the hydrolase domain and the cap domain. In contrast, the phosphate group is buried inside the MtbTPP active site and close to the Mg2+. Four MtbTPP residues directly participate in the stabilization of the substrate: Asp149, Ser185, and Gly186, forming hydrogen bonds with the 3 phosphoryl oxygen atoms of trehalose 6-phosphate, and Val156, interacting with the sugar group via its main chain amide [Shan 2016]; phosphomolybdate/malachite green phosphate detection method [Cross 2017b]
Metals and ions in Mycobacterium tuberculosis: Mg2+ (absolutely dependent on) [Edavana 2004]; nearly no activity with Mn2+ [Edavana 2004]; Mg2+ (required) [Shi 2013]; Mg2+ (required, Asp147 and Asp149, both located in motif I near the C terminus of beta8, coordinate the Mg2+ via their carboxylate group OD2 and carbonyl oxygen, respectively. Asp330 in motif III is involved in the coordination of the Mg2+ with its side chain. Mg2+ is also coordinated by another catalytically important and conserved residue for the HAD superfamily members, Asp331 in motif III, via a water molecule bridge) [Shan 2016]
Activators (+) in Mycobacterium tuberculosis: no notable effects of EDTA [Cross 2017b]
Inhibitors (-) in Mycobacterium tuberculosis: Diumycin (stimulation at low concentration, inhibition at high concentration) [Edavana 2004]; Moenomycin (stimulation at low concentration, inhibition at high concentration) [Edavana 2004]; 6-deoxy-6-(phosphonoaminomethyl)-alpha,alpha-trehalose [Kapil 2019]; 6-deoxy-6-(phosphonomethyl)-alpha,alpha-trehalose [Kapil 2019]; alpha-D-glucopyranosyl 6,7-dideoxy-7-phosphono-alpha-D-gluco-heptopyranoside [Kapil 2019]; synthesis of alpha,alpha-trehalose derivatives, overview. These partly non-hydrolyzable substrate analogues act as inhibitors of the enzyme [Kapil 2019]; validamycin A [Kapil 2019]; no notable effects of EDTA, no product inhibition, poor effects by sulfate and o-vanadate [Cross 2017b]
IC50 in Mycobacterium tuberculosis: 0.685 mM for alpha-D-glucopyranosyl 6,7-dideoxy-7-phosphono-alpha-D-gluco-heptopyranoside (pH 8.0, 37°C, recombinant enzyme) [Kapil 2019]; 1.795 mM for 6-deoxy-6-(phosphonomethyl)-alpha,alpha-trehalose (pH 8.0, 37°C, recombinant enzyme) [Kapil 2019]; 2.198 mM for 6-deoxy-6-(phosphonoaminomethyl)-alpha,alpha-trehalose (pH 8.0, 37°C, recombinant enzyme) [Kapil 2019]; 13.39 mM for validamycin A (pH 8.0, 37°C, recombinant enzyme) [Kapil 2019]
KM in Mycobacterium tuberculosis: 0.647 mM for alpha,alpha-trehalose 6-phosphate (pH 8.0, 37°C, recombinant enzyme) [Kapil 2019]; kinetics of trehalose-6-phosphate hydrolysis reveal that the enzyme displays a burst-like kinetic behaviour which is characterised by a decrease of the enzymatic rate after the pre-steady state, pre-steady state parameters, overview [Cross 2017b]
Function in Mycobacterium tuberculosis: physiological function (an essential enzyme for growth) [Shi 2013]; evolution (the enzyme belongs to the haloacid dehalogenase (HAD) superfamily, which includes various phosphatases, epoxide hydrolases, P-type ATPases, and L-2-haloacid dehalogenases. The ubiquitous HAD superfamily features 2 domains: the core domain and the cap domain. Both domains are notably conserved across HAD superfamily, while the cap domain typically varies in size) [Shan 2016]; residues interacting with the substrate in catalysis are Asp147, Asp149, Asp330, and Asp331, they are pivotal for the enzymatic activity of enzyme MtbTPP. Enzyme structure comparisons, overview [Shan 2016]; physiological function (trehalose-6-phosphate phosphatase (MtbTPP), an essential enzyme in the trehalose biosynthesis OtsAB pathway, catalyzes the dephosphorylation of trehalose-6-phosphate to generate trehalose, and plays a critical role in Mycobacterium tuberculosis survival-associated cell wall formation and permeability) [Shan 2016]; physiological function (trehalose-6-phosphate phosphatase (OtsB2) is involved in the OtsAB trehalose synthesis pathway to produce free trehalose and is strictly essential for mycobacterial growth) [Li 2016]; evolution (the enzyme belongs to the haloacid dehalogenase (HAD) family of phosphatases. HAD phosphatases are magnesium-dependent and share a common mechanism that involves a nucleophilic attack by an aspartate, resulting in the formation of a phospho-aspartyl intermediate that is then hydrolysed by a water molecule in a second step, releasing phosphate and regenerating the catalytic nucleophile. The HAD enzymes can be classified into three groups based on their structural topology, thus distinguishing among enzymes from nematodes, mycobacteria, other eubacteria, and archaea) [Cross 2017b]; metabolism (trehalose-6-phosphate phosphatase (TPP) is a pivotal enzyme in the most prominent biosynthesis pathway (OtsAB)) [Cross 2017b]
Localisation in Mycobacterium tuberculosis: cell wall [Zhang 2007]; membrane [Zhang 2007]
Variants in Mycobacterium tuberculosis: D147A (site-directed mutagenesis, the mutant shows reduced activity compared to the wild-type enzyme) [Shan 2016]; D149A (site-directed mutagenesis, the mutant shows reduced activity compared to the wild-type enzyme) [Shan 2016]; D330A (site-directed mutagenesis, the mutant shows reduced activity compared to the wild-type enzyme) [Shan 2016]; D331A (site-directed mutagenesis, the mutant shows reduced activity compared to the wild-type enzyme) [Shan 2016]; L29M/L133M (site-directed mutagenesis, mutant MtbTPP-M1) [Shan 2016]; deletion of the N-terminal domain results in mutant DELTAN-terminal domaincomprising residues 121-391, which shows 70% reduced activity compared to wild-type, deletion of residues 121-391 resulting in the isolated N-terminal domain and comprising residues 1-120 leads to complete loss of activity [Shan 2016]; S68A (site-directed mutagenesis, the mutant shows activity similar to the wild-type enzyme) [Shan 2016]; effects of OtsB2 expression in Mycobacterium tuberculosis variant bovis BCG on mycobacterial phenotypes such as growth, phagocytosis and survival in macrophages. Mycobacterium bovis-bacillus calmette-guerin (BCG) overexpressing enzyme OtsB2 is able to better survive in stationary phase. Overexpression of enzyme OtsB2 leads to a decrease in phagocytosis but not survival in human monocyte cell-line THP-1, macrophage-like cells, and this is not due to a decrease in general macrophage phagocytic activity. Strain BCG overexpressing enzyme OtsB2 have stronger binding to THP-1 cells than wild-type BCG. Altering OtsB2 expression has implications for mycobacterial host-pathogen interactions, overview [Li 2016]
Subunits in Mycobacterium tuberculosis: x * 45000, recombinant His-tagged enzyme, SDS-PAGE [Edavana 2004]; x * 46228, MALDI-TOF mass spectrometry [Shi 2013]; x * 46236, calculated from amino acid sequence [Shi 2013]; x * 43000, recombinant His-tagged enzyme, SDS-PAGE [Shan 2016]; the N-terminal domain (residues 1-120) contains 4 alpha-helices (alpha1-alpha4), 7 beta-stands (beta1-beta7), and one 310 helix (eta1). Hydrolase domain, N-terminal domain, and cap domain structures are in an alphabetaalpha fold, with the central 7-stranded beta-sheet encompassed by helices alpha1 to alpha4 and eta1. The 3 domains are connected by loops of various lengths, overview [Shan 2016]
Molecular weight in Mycobacterium tuberculosis: 45000 Da (x * 45000, recombinant His-tagged enzyme, SDS-PAGE) [Edavana 2004]; 42000 Da (SDS-PAGE) [Zhang 2007]; 46228 Da (x * 46228, MALDI-TOF mass spectrometry) [Shi 2013]; 46236 Da (x * 46236, calculated from amino acid sequence) [Shi 2013]
pH optimum in Mycobacterium tuberculosis: 7-7.5 [Edavana 2004]; 8 (assay at) [Kapil 2019]; 7 (assay at) [Shan 2016]; 7.5 (assay at) [Cross 2017b]
Temperature optimum in Mycobacterium tuberculosis: 37 °C (assay at) [Edavana 2004, Kapil 2019, Shan 2016]; 22 °C (assay at room temperature) [Cross 2017b]
Thermal stability in Mycobacterium tuberculosis: 60 °C (complete loss of activity within 1 min, recombinant His-tagged enzyme) [Edavana 2004]
Crystal structure in Mycobacterium tuberculosis: purified apo-active enzyme and trehalose-6-phosphate-complexed enzyme, vapor diffusion technique, mixing of 0.001 ml of 15 mg/ml protein in 20 mM Tris-HCl, pH 7.0, 50 mM NaCl, 1 mM MgCl2, and 10 mM DTT, with 0.001 ml of reservoir solution containing 20 mM sodium acetate trihydrate, pH 4.6, 50 mM CaCl2, 5% 2-propanol, 160 mM ammonium formate, and 16% PEG 3350, microseeding strategy, for substrate-bound crystals, soaking in 50 mM trehalose-6-phosphate for 6 to 12 h, 7 days, 20°C, X-ray diffraction structure detremination and analysis at 2.6 A and 1.7 A resolution, respectively [Shan 2016]
Cloning in Mycobacterium tuberculosis: gene Rv3372, expression of His-tagged enzyme in Escherichia coli strains DH5alpha and HMS-F [Edavana 2004]; expressed in Escherichia coli BL21(DE3) cells [Zhang 2007, Shi 2013]; gene Rv3372, sequence comparisons, recombinant expression of wild-type enzyme and selenomethionine-substituted enzyme mutant MtbTPP-M1 in Escherichia coli strain BL21(DE3) [Shan 2016]; gene OTB2, overexpression in Mycobacterium bovis strain BCG / Pasteur 1173P2, a Mycobacterium tuberculosis variant bovis BCG, from plasmid pMV261, subcloning in Escherichia coli strain DH5alpha [Li 2016]
Purification in Mycobacterium tuberculosis: Ni-NTA affinity chromatography [Zhang 2007]; Ni-NTA affinity column chromatography and S200 gel filtration [Shi 2013]; recombinant wild-type enzyme and selenomethionine-substituted enzyme mutant MtbTPP-M1 from Escherichia coli strain BL21(DE3) by nickel affinity chromatography, dialysis, and anion exchange chromatography, followed by gel filtration [Shan 2016]
Application in Mycobacterium tuberculosis: medicine (may be a candidate for vaccine development for the control of tuberculosis) [Zhang 2007]; drug development (enzyme MtbTPP (OtsB2) is considered a promising potential target for discovery of antimicrobial drugs) [Shan 2016]
Names used in Mycobacterium tuberculosis: TPP [Edavana 2004, Zhang 2007, Shi 2013, Kapil 2019, Li 2016, Cross 2017b]; trehalose-P phosphatase [Edavana 2004]; trehalose-phosphate phosphatase [Edavana 2004, Li 2016]; trehalose-6-phosphate phosphatase [Zhang 2007, Shi 2013, Li 2016, Cross 2017b]; otsB2 [Kapil 2019, Shan 2016, Li 2016, Cross 2017b]; trehalose 6-phosphate phosphatase [Kapil 2019, Shan 2016]; MtbTPP [Shan 2016]; Mtub-TPP [Cross 2017b]; Rv3372 [Cross 2017b]

References:
[Edavana 2004] Edavana, V.K.; Pastuszak, I.; Carroll, J.D.; Thampi, P.; Abraham, E.C.; Elbein, A.D. Cloning and expression of the trehalose-phosphate phosphatase of Mycobacterium tuberculosis: comparison to the enzyme from Mycobacterium smegmatis (2004), Arch. Biochem. Biophys., 426, 250-257.
[Zhang 2007] Zhang, M.; Yang, Y.; Xu, Y.; Qie, Y.; Wang, J.; Zhu, B.; Wang, Q.; Jin, R.; Xu, S.; Wang, H. Trehalose-6-phosphate phosphatase from Mycobacterium tuberculosis induces humoral and cellular immune responses (2007), FEMS Immunol. Med. Microbiol., 49, 68-74.
[Kushwaha 2011] Kushwaha, S.; Singh, P.K.; Rana, A.K.; Misra-Bhattacharya, S. Cloning, expression, purification and kinetics of trehalose-6-phosphate phosphatase of filarial parasite Brugia malayi (2011), Acta Trop., 119, 151-159.
[Shi 2013] Shi, L.; Zhang, H.; Qiu, Y.; Wang, Q.; Wu, X.; Wang, H.; Zhang, X.; Lin, D. Biochemical characterization and ligand-binding properties of trehalose-6-phosphate phosphatase from Mycobacterium tuberculosis (2013), Acta Biochim. Biophys. Sin., 45, 837-844.
[Kushwaha 2013] Kushwaha, S.; Singh, P.K.; Rana, A.K.; Misra-Bhattacharya, S. Immunization of Mastomys coucha with Brugia malayi recombinant trehalose-6-phosphate phosphatase results in significant protection against homologous challenge infection (2013), PLoS ONE, 8, e72585.
[Farelli 2014] Farelli, J.D.; Galvin, B.D.; Li, Z.; Liu, C.; Aono, M.; Garland, M.; Hallett, O.E.; Causey, T.B.; Ali-Reynolds, A.; Saltzberg, D.J.; Carlow, C.K.; Dunaway-Mariano, D.; Allen, K.N. Structure of the trehalose-6-phosphate phosphatase from Brugia malayi reveals key design principles for anthelmintic drugs (2014), PLoS Pathog., 10, e1004245.
[Kapil 2019] Kapil, S.; Petit, C.; Drago, V.; Ronning, D.; Sucheck, S. Synthesis and in vitro characterization of trehalose-based inhibitors of mycobacterial trehalose 6-phosphate phosphatases (2019), ChemBioChem, 20, 260-269 .
[Shan 2016] Shan, S.; Min, H.; Liu, T.; Jiang, D.; Rao, Z. Structural insight into dephosphorylation by trehalose 6-phosphate phosphatase (OtsB2) from Mycobacterium tuberculosis (2016), FASEB J., 30, 3989-3996 .
[Cross 2017a] Cross, M.; Lepage, R.; Rajan, S.; Biberacher, S.; Young, N.D.; Kim, B.N.; Coster, M.J.; Gasser, R.B.; Kim, J.S.; Hofmann, A. Probing function and structure of trehalose-6-phosphate phosphatases from pathogenic organisms suggests distinct molecular groupings (2017), FASEB J., 31, 920-926 .
[Li 2016] Li, H.; Wu, M.; Shi, Y.; Javid, B. Over-expression of the mycobacterial trehalose-phosphate phosphatase OtsB2 results in a defect in macrophage phagocytosis associated with increased mycobacterial-macrophage adhesion (2016), Front. Microbiol., 7, 1754 .
[Cross 2017b] Cross, M.; Rajan, S.; Chekaiban, J.; Saunders, J.; Hamilton, C.; Kim, J.S.; Coster, M.J.; Gasser, R.B.; Hofmann, A. Enzyme characteristics of pathogen-specific trehalose-6-phosphate phosphatases (2017), Sci. Rep., 7, 2015 .